MNXR120755: reaction in the MetaNetX namespace

Reaction: diphosphate (MNXM11) + icosanoyl-AMP (MNXM164565) = H(+) (MNXM1) + eicosanoate (MNXM2976) + ATP (MNXM3)
Mass and charge balanced.

The same reaction in each source database:
- MetaCyc RXN-17218: arachidate + ATP + H+ = (arachidoyl)adenylate + diphosphate
- Rhea 59192: eicosanoate + ATP + H(+) = icosanoyl-AMP + diphosphate
- ModelSEED rxn41070: ATP + Arachidic acid = PPi + (arachidoyl)adenylate
